Drug: Dextranomer (INN)
KEGG drug D07120
Also called: Debrisan (TN)

Efficacy:
  Cicatrizant

Classification:
  Anatomical Therapeutic Chemical (ATC) classification > D DERMATOLOGICALS > D03 PREPARATIONS FOR TREATMENT OF WOUNDS AND ULCERS > D03A CICATRIZANTS > D03AX Other cicatrizants > D03AX02 Dextranomer

Comment:
  Dermatological, Wound healing
  ATC code: D03AX02

Cross-references:
  CAS: 56087-11-7
  PubChem: 51091459
